# lipoprotein LprG
KEGG ortholog K14954
Symbol: lprG

Pathways
* Tuberculosis (map05152)

Genes in model organisms
* Mycobacterium tuberculosis H37Rv: lprG

References
* Jo EK et al. Intracellular signalling cascades regulating innate immune responses to Mycobacteria: branching out from Toll-like receptors. Cell Microbiol 9:1087-98 (2007) PMID:17359235
* Gehring AJ et al. Mycobacterium tuberculosis LprG (Rv1411c): a novel TLR-2 ligand that inhibits human macrophage class II MHC antigen processing. J Immunol 173:2660-8 (2004) PMID:15294983
